Cell cycle proteins mediating progression during MI
Regulation of the meiotic divisions of mammalian oocytes and eggs. Jessica R. Sanders, et al. Biochem Soc Trans. 2018 Aug 20;46(4):797-806. PMC6103459, F1

Homologous chromosome pairs are bound together through recombination-derived cross-over events, forming a bivalent. During prometaphase and metaphase, the SAC is active due to a lack of microtubule–kinetochore attachment and/or tension between the bivalent and microtubules. During SAC activation, Mps1 is recruited to unattached kinetochores leading to further recruitment of Bub1, Bub3 and BubR1. Mad1 and Mad2 are also directly recruited to the kinetochore. Mad2 undergoes a conformational change, which promotes the formation of the potent APC inhibitor MCC in the cytoplasm. The kinetochore protein Ndc80 (Hec1) binds directly to microtubules to promote microtubule–kinetochore attachment and also the recruitment of Mad1 to kinetochores. Spc24 and Spc25 are other kinetochore proteins which regulate SAC activation through the recruitment of Mad2. As microtubules attach to kinetochores correctly, tension across the bivalent increases. Insufficient tension can also activate the SAC via Aurora B/C activation and the error correction pathway. At anaphase, the bivalents are separated by the cleavage of cohesin by separase, but centromeric cohesin holding the chromatids together is protected. Sgo2 inhibits separase activity at the centromeric region. Mps1 and Bub1 ensure the correct localization of Sgo2. Esco2 is a cohesin-producing enzyme which is also essential for SAC activation. If Esco2 activity is not sufficient, SAC is not activated when required therefore proteins such as Bub1 are mislocalized. The cohesin subunit Smc1B is also necessary for SAC activation.

Possible Homo sapiens genes, matched automatically to the figure's text: BUB1, BUB3, MCC, APC, NDC80, SPC25, SPC24, SGO2, ESCO2, SMC1B
